Reaction: Mycolate compounds (all) = Methoxy mycolate (1 cyclopropanated ring)
Not balanced or not checked.
Compounds:
- Mycolate compounds (all) (MNXM1934; biggM:rmyc)
- Methoxy mycolate (1 cyclopropanated ring) (MNXM7521; biggM:mmmycolate)

The same reaction in each source database:
- BiGG: Mycolate compounds (all) = Methoxy mycolate (1 cyclopropanated ring)
- ModelSEED: methoxy mycolate (1 cyclopropanated ring) = mycolate compounds (all)

Names: mycolic-acid-conglomeration-flux; MYCFLUX4; mycolic acid conglomeration flux

Source identifiers: BiGG MYCFLUX4, ModelSEED rxn10648
MetaNetX MNXR101782
